SGR2, protein shoot gravitropism 2 (Arabidopsis thaliana)

Lipid-related gene in the LIPID MAPS Proteome Database (LMP010884). Gene ID 840038. UniProt Q8W5R2.

Synonyms: SHOOT GRAVITROPISM 2; T8E3.1; T8E3_1
Alternate names: protein shoot gravitropism 2
EC Number: 3.1.1.-
Summary: encodes a novel protein that may be part of a gene family represented by bovine phosphatidic acid-preferring phospholipase A1 (PA-PLA1)containing a putative transmembrane domain. SGR2 is involved in the formation and function of the vacuole.
Disruption Phenotype: Abnormal amyloplast sedimentation and shoot gravitropism. Abnormal gravitropism in both inflorescence stems and hypocotyls accompanied by misshapen seeds and seedlings, including leaf movement in darkness. Reduced formation of vacuolar membrane 'bulbs'. The sgr2-1 mutant has no gravitropic response in inflorescence stems but a reduced gravitropic response in hypocotyls. {ECO:0000269 PubMed:11826297, ECO:0000269 PubMed:11826298, ECO:0000269 PubMed:12024223, ECO:0000269 PubMed:16344262, ECO:0000269 PubMed:21645145, ECO:0000269 PubMed:8819871}.
Function: Involved in vacuolar formation or function (e.g. formation of vacuolar membrane 'bulbs'). Required for amyloplast sedimentation in the endodermis during shoot gravitropism, which are thus acting as statoliths. Particularly important for the negative gravitropism leading to leaf movement observed in darkness. {ECO:0000269 PubMed:11826297, ECO:0000269 PubMed:11826298, ECO:0000269 PubMed:12024223, ECO:0000269 PubMed:16344262, ECO:0000269 PubMed:21645145, ECO:0000269 PubMed:8819871}.
Similarity: Contains 1 DDHD domain. {ECO:0000255 PROSITE- ProRule:PRU00378}.
Subcellular Location: Vacuole membrane {ECO:0000269 PubMed:11826298}. Note=Detected in small organelles membranes.
Subunit: Forms oligomers. {ECO:0000250}.
Tissue Specificity: Expressed in roots, hypocotyls, leaves, stems and floral buds, and, at low levels, in siliques. {ECO:0000269 PubMed:11826297}.
GO function: metal ion binding (IEA); phosphatidylcholine 1-acylhydrolase activity (ISS)
GO process: amyloplast organization (IMP); detection of gravity (IMP); lipid catabolic process (IEA); negative gravitropism (IMP)
GO component: plant-type vacuole membrane (IDA); plasmodesma (IDA); vacuole (IDA)
Domains: Alpha/Beta hydrolase fold; DDHD